MNXR108374: reaction in the MetaNetX namespace

Reaction: Reduced acceptor (MNXM1102419) + 7-dehydrodesmosterol (MNXM941) = desmosterol (MNXM730572) + Acceptor (MNXM8975)
Not balanced or not checked.

The same reaction in each source database:
- KEGG R03724: Desmosterol + Acceptor <=> 7-Dehydrodesmosterol + Reduced acceptor
